Alternans and spiral breakup in a human ventricular tissue model (CellML model, repository MinglangYin/DIMON)

Publication: PMID 16565318

This is the M-CELL VARIANT of the model. This model was created by Penny Noble of Oxford University and is known to run in COR and PCEnv. A stimulus protocol has been added that allows the model to simulate multiple action potentials at 1Hz.
In their 2006 paper "Alternans and spiral breakup in a human ventricular tissue model," ten Tusscher et al. improve the detail of their 2004 model in order to investigate the conditions for electrical instability in human ventricular tissue by simulation. In particular, the so-called 'resitution hypothesis' of ventricular fibrillation, which states that if the action potential duration (APD) restitution curve has a maximum slope steeper than 1, it will lead to APD alternans. Because of the substantial limitations of using traditional experimental electrophysiological techniques to investigate these phenomena, mathematical modelling is a useful technique for such studies. The 2006 model is based on earlier ten Tusscher models, and incorporates recent experimental restitution data, an improved description of intracellular calcium dynamics - including subspace calcium dynamics which control L-type calcium current and calcium-induced calcium release (CICR,) by means of modelling CICR with a four-state Markov model for the ryanodine receptor - and incorporation of both fast and slow voltage-gated inactivation of the L-type calcium current.
ABSTRACT:
Ventricular fibrillation (VF) is one of the main causes of death in the Western world. According to one hypothesis, the chaotic excitation dynamics during VF are the result of dynamical instabilities in action potential duration (APD) the occurrence of which requires that the slope of the APD restitution curve exceeds 1. Other factors such as electrotonic coupling and cardiac memory also determine whether these instabilities can develop. In this paper we study the conditions for alternans and spiral breakup in human cardiac tissue. Therefore, we develop a new version of our human ventricular cell model, which is based on recent experimental measurements of human APD restitution and includes a more extensive description of intracellular calcium dynamics. We apply this model to study the conditions for electrical instability in single cells, for reentrant waves in a ring of cells, and for reentry in two-dimensional sheets of ventricular tissue. We show that an important determinant for the onset of instability is the recovery dynamics of the fast sodium current. Slower sodium current recovery leads to longer periods of spiral wave rotation and more gradual conduction velocity restitution, both of which suppress restitution-mediated instability. As a result, maximum restitution slopes considerably exceeding 1 (up to 1.5) may be necessary for electrical instability to occur. Although slopes necessary for the onset of instabilities found in our study exceed 1, they are within the range of experimentally measured slopes. Therefore, we conclude that steep APD restitution-mediated instability is a potential mechanism for VF in the human heart.
The complete original paper reference is cited below:
Alternans and spiral breakup in a human ventricular tissue model, K.H.W.J. ten Tusscher, A.V. Panfilov, Sep 2006, American Journal of Physiology, Heart and Circulatory Physiology , 291 3, H1088-1100. (Full text (HTML) and PDF versions of the article are available to subscribers on the American Journal of Physiology website.) PubMed ID: 16565318

Component membrane
  values: V = -85.423 millivolt, R = 8.314 joule per mole kelvin, T = 310 kelvin, F = 96.485 coulomb per millimole, Cm = 0.185 microF, V_c = 0.016404 micrometre3
  i_Stim = Istim
  d(V)/dtime = -(i_K1 + i_to + i_Kr + i_Ks + i_CaL + i_NaK + i_Na + i_b_Na + i_NaCa + i_b_Ca + i_p_K + i_p_Ca + i_Stim)
Component reversal_potentials
  values: P_kna = 0.03
  E_Na = R * T / F * ln(Na_o / Na_i)
  E_K = R * T / F * ln(K_o / K_i)
  E_Ks = R * T / F * ln((K_o + P_kna * Na_o) / (K_i + P_kna * Na_i))
  E_Ca = 0.5 * R * T / F * ln(Ca_o / Ca_i)
Component inward_rectifier_potassium_current
  values: g_K1 = 5.405 nanoS per picoF
  alpha_K1 = 0.1 / (1 + exp(0.06 * (V - E_K - 200)))
  beta_K1 = (3 * exp(0.0002 * (V - E_K + 100)) + exp(0.1 * (V - E_K - 10))) / (1 + exp((-0.5) * (V - E_K)))
  xK1_inf = alpha_K1 / (alpha_K1 + beta_K1)
  i_K1 = g_K1 * xK1_inf * sqrt(K_o / 5.4) * (V - E_K)
Component rapid_time_dependent_potassium_current
  values: g_Kr = 0.153 nanoS per picoF
  i_Kr = g_Kr * sqrt(K_o / 5.4) * Xr1 * Xr2 * (V - E_K)
Component rapid_time_dependent_potassium_current_Xr1_gate
  values: Xr1 = 0.0165
  xr1_inf = 1 / (1 + exp((-26 - V) / 7))
  alpha_xr1 = 450 / (1 + exp((-45 - V) / 10))
  beta_xr1 = 6 / (1 + exp((V + 30) / 11.5))
  tau_xr1 = 1 * alpha_xr1 * beta_xr1
  d(Xr1)/dtime = (xr1_inf - Xr1) / tau_xr1
Component rapid_time_dependent_potassium_current_Xr2_gate
  values: Xr2 = 0.473
  xr2_inf = 1 / (1 + exp((V + 88) / 24))
  alpha_xr2 = 3 / (1 + exp((-60 - V) / 20))
  beta_xr2 = 1.12 / (1 + exp((V - 60) / 20))
  tau_xr2 = 1 * alpha_xr2 * beta_xr2
  d(Xr2)/dtime = (xr2_inf - Xr2) / tau_xr2
Component slow_time_dependent_potassium_current
  values: g_Ks = 0.098 nanoS per picoF
  i_Ks = g_Ks * Xs^2 * (V - E_Ks)
Component slow_time_dependent_potassium_current_Xs_gate
  values: Xs = 0.0174
  xs_inf = 1 / (1 + exp((-5 - V) / 14))
  alpha_xs = 1400 / sqrt(1 + exp((5 - V) / 6))
  beta_xs = 1 / (1 + exp((V - 35) / 15))
  tau_xs = 1 * alpha_xs * beta_xs + 80
  d(Xs)/dtime = (xs_inf - Xs) / tau_xs
Component fast_sodium_current
  values: g_Na = 14.838 nanoS per picoF
  i_Na = g_Na * m^3 * h * j * (V - E_Na)
Component fast_sodium_current_m_gate
  values: m = 0.00165
  m_inf = 1 / (1 + exp((-56.86 - V) / 9.03))^2
  alpha_m = 1 / (1 + exp((-60 - V) / 5))
  beta_m = 0.1 / (1 + exp((V + 35) / 5)) + 0.1 / (1 + exp((V - 50) / 200))
  tau_m = 1 * alpha_m * beta_m
  d(m)/dtime = (m_inf - m) / tau_m
Component fast_sodium_current_h_gate
  values: h = 0.749
  h_inf = 1 / (1 + exp((V + 71.55) / 7.43))^2
  alpha_h = {0.057 * exp((-(V + 80)) / 6.8) if V < -40; otherwise 0}
  beta_h = {2.7 * exp(0.079 * V) + 310000 * exp(0.3485 * V) if V < -40; otherwise 0.77 / (0.13 * (1 + exp((V + 10.66) / (-11.1))))}
  tau_h = 1 / (alpha_h + beta_h)
  d(h)/dtime = (h_inf - h) / tau_h
Component fast_sodium_current_j_gate
  values: j = 0.6788
  j_inf = 1 / (1 + exp((V + 71.55) / 7.43))^2
  alpha_j = {((-25428) * exp(0.2444 * V) - 6.948e-06 * exp((-0.04391) * V)) * (V + 37.78) / 1 / (1 + exp(0.311 * (V + 79.23))) if V < -40; otherwise 0}
  beta_j = {0.02424 * exp((-0.01052) * V) / (1 + exp((-0.1378) * (V + 40.14))) if V < -40; otherwise 0.6 * exp(0.057 * V) / (1 + exp((-0.1) * (V + 32)))}
  tau_j = 1 / (alpha_j + beta_j)
  d(j)/dtime = (j_inf - j) / tau_j
Component sodium_background_current
  values: g_bna = 0.00029 nanoS per picoF
  i_b_Na = g_bna * (V - E_Na)
Component L_type_Ca_current
  values: g_CaL = 3.98e-05 litre per farad second
  i_CaL = g_CaL * d * f * f2 * fCass * 4 * (V - 15) * F^2 / (R * T) * (0.25 * Ca_ss * exp(2 * (V - 15) * F / (R * T)) - Ca_o) / (exp(2 * (V - 15) * F / (R * T)) - 1)
Component L_type_Ca_current_d_gate
  values: d = 3.288e-05
  d_inf = 1 / (1 + exp((-8 - V) / 7.5))
  alpha_d = 1.4 / (1 + exp((-35 - V) / 13)) + 0.25
  beta_d = 1.4 / (1 + exp((V + 5) / 5))
  gamma_d = 1 / (1 + exp((50 - V) / 20))
  tau_d = 1 * alpha_d * beta_d + gamma_d
  d(d)/dtime = (d_inf - d) / tau_d
Component L_type_Ca_current_f_gate
  values: f = 0.7026
  f_inf = 1 / (1 + exp((V + 20) / 7))
  tau_f = 1102.5 * exp((-(V + 27)^2) / 225) + 200 / (1 + exp((13 - V) / 10)) + 180 / (1 + exp((V + 30) / 10)) + 20
  d(f)/dtime = (f_inf - f) / tau_f
Component L_type_Ca_current_f2_gate
  values: f2 = 0.9526
  f2_inf = 0.67 / (1 + exp((V + 35) / 7)) + 0.33
  tau_f2 = 562 * exp((-(V + 27)^2) / 240) + 31 / (1 + exp((25 - V) / 10)) + 80 / (1 + exp((V + 30) / 10))
  d(f2)/dtime = (f2_inf - f2) / tau_f2
Component L_type_Ca_current_fCass_gate
  values: fCass = 0.9942
  fCass_inf = 0.6 / (1 + (Ca_ss / 0.05)^2) + 0.4
  tau_fCass = 80 / (1 + (Ca_ss / 0.05)^2) + 2
  d(fCass)/dtime = (fCass_inf - fCass) / tau_fCass
Component calcium_background_current
  values: g_bca = 0.000592 nanoS per picoF
  i_b_Ca = g_bca * (V - E_Ca)
Component transient_outward_current
  values: g_to = 0.294 nanoS per picoF
  i_to = g_to * r * s * (V - E_K)
Component transient_outward_current_s_gate
  values: s = 0.999998
  s_inf = 1 / (1 + exp((V + 20) / 5))
  tau_s = 85 * exp((-(V + 45)^2) / 320) + 5 / (1 + exp((V - 20) / 5)) + 3
  d(s)/dtime = (s_inf - s) / tau_s
Component transient_outward_current_r_gate
  values: r = 2.347e-08
  r_inf = 1 / (1 + exp((20 - V) / 6))
  tau_r = 9.5 * exp((-(V + 40)^2) / 1800) + 0.8
  d(r)/dtime = (r_inf - r) / tau_r
Component sodium_potassium_pump_current
  values: P_NaK = 2.724 picoA per picoF, K_mk = 1 millimolar, K_mNa = 40 millimolar
  i_NaK = P_NaK * K_o / (K_o + K_mk) * Na_i / (Na_i + K_mNa) / (1 + 0.1245 * exp((-0.1) * V * F / (R * T)) + 0.0353 * exp((-V) * F / (R * T)))
Component sodium_calcium_exchanger_current
  values: K_NaCa = 1000 picoA per picoF, K_sat = 0.1, alpha = 2.5, gamma = 0.35, Km_Ca = 1.38 millimolar, Km_Nai = 87.5 millimolar
  i_NaCa = K_NaCa * (exp(gamma * V * F / (R * T)) * Na_i^3 * Ca_o - exp((gamma - 1) * V * F / (R * T)) * Na_o^3 * Ca_i * alpha) / ((Km_Nai^3 + Na_o^3) * (Km_Ca + Ca_o) * (1 + K_sat * exp((gamma - 1) * V * F / (R * T))))
Component calcium_pump_current
  values: g_pCa = 0.1238 picoA per picoF, K_pCa = 0.0005 millimolar
  i_p_Ca = g_pCa * Ca_i / (Ca_i + K_pCa)
Component potassium_pump_current
  values: g_pK = 0.0146 nanoS per picoF
  i_p_K = g_pK * (V - E_K) / (1 + exp((25 - V) / 5.98))
Component calcium_dynamics
  values: Ca_i = 0.000153 millimolar, Ca_o = 2 millimolar, Ca_SR = 4.272 millimolar, Ca_ss = 0.00042 millimolar, R_prime = 0.8978, k1_prime = 0.15 per millimolar2 per millisecond, k2_prime = 0.045 per millimolar per millisecond, k3 = 0.06 per millisecond, k4 = 0.005 per millisecond, EC = 1.5 millimolar, max_sr = 2.5, min_sr = 1, V_rel = 0.102 per millisecond, V_xfer = 0.0038 per millisecond, K_up = 0.00025 millimolar, V_leak = 0.00036 per millisecond, Vmax_up = 0.006375 millimolar per millisecond, Buf_c = 0.2 millimolar, K_buf_c = 0.001 millimolar, Buf_sr = 10 millimolar, K_buf_sr = 0.3 millimolar, Buf_ss = 0.4 millimolar, K_buf_ss = 0.00025 millimolar, V_sr = 0.001094 micrometre3, V_ss = 5.468e-05 micrometre3
  i_rel = V_rel * O * (Ca_SR - Ca_ss)
  i_up = Vmax_up / (1 + K_up^2 / Ca_i^2)
  i_leak = V_leak * (Ca_SR - Ca_i)
  i_xfer = V_xfer * (Ca_ss - Ca_i)
  O = k1 * Ca_ss^2 * R_prime / (k3 + k1 * Ca_ss^2)
  d(R_prime)/dtime = (-k2) * Ca_ss * R_prime + k4 * (1 - R_prime)
  k1 = k1_prime / kcasr
  k2 = k2_prime * kcasr
  kcasr = max_sr - (max_sr - min_sr) / (1 + (EC / Ca_SR)^2)
  Ca_i_bufc = 1 / (1 + Buf_c * K_buf_c / (Ca_i + K_buf_c)^2)
  Ca_sr_bufsr = 1 / (1 + Buf_sr * K_buf_sr / (Ca_SR + K_buf_sr)^2)
  Ca_ss_bufss = 1 / (1 + Buf_ss * K_buf_ss / (Ca_ss + K_buf_ss)^2)
  d(Ca_i)/dtime = Ca_i_bufc * ((i_leak - i_up) * V_sr / V_c + i_xfer - 1 * (i_b_Ca + i_p_Ca - 2 * i_NaCa) * Cm / (2 * 1 * V_c * F))
  d(Ca_SR)/dtime = Ca_sr_bufsr * (i_up - (i_rel + i_leak))
  d(Ca_ss)/dtime = Ca_ss_bufss * ((-1) * i_CaL * Cm / (2 * 1 * V_ss * F) + i_rel * V_sr / V_ss - i_xfer * V_c / V_ss)
Component sodium_dynamics
  values: Na_i = 10.132 millimolar, Na_o = 140 millimolar
  d(Na_i)/dtime = (-1) * (i_Na + i_b_Na + 3 * i_NaK + 3 * i_NaCa) / (1 * V_c * F) * Cm
Component potassium_dynamics
  values: K_i = 138.52 millimolar, K_o = 5.4 millimolar
  d(K_i)/dtime = (-1) * (i_K1 + i_to + i_Kr + i_Ks + i_p_K + i_Stim - 2 * i_NaK) / (1 * V_c * F) * Cm
Component stimulus_protocol
  values: IstimStart = 10 millisecond, IstimEnd = 50000 millisecond, IstimAmplitude = -52 picoA per picoF, IstimPeriod = 1000 millisecond, IstimPulseDuration = 1 millisecond
  Istim = {IstimAmplitude if time >= IstimStart and time <= IstimEnd and time - IstimStart - floor((time - IstimStart) / IstimPeriod) * IstimPeriod <= IstimPulseDuration; otherwise 0}